EC 1.14.11.7: procollagen-proline 3-dioxygenase

Reaction catalysed:
- L-prolyl-[collagen] + 2-oxoglutarate + O2 = trans-3-hydroxy-L-prolyl-[collagen] + succinate + CO2
Other names: procollagen-proline,2-oxoglutarate 3-dioxygenase; proline,2-oxoglutarate 3-dioxygenase; prolyl 3-hydroxylase
Comments:
- The enzyme forms a complex with protein disulfide isomerase, and is located in the endoplasmic reticulum.
- It modifies proline residues within the procollagen peptide of certain collagen types.
- The modification is essential for proper collagen triple helix formation.
Class: Oxidoreductases (EC 1.-.-.-) > Acting on paired donors, with incorporation or reduction of molecular oxygen. The oxygen incorporated need not be derived from O2 (EC 1.14.-.-) > With 2-oxoglutarate as one donor, and incorporation of one atom each of oxygen into both donors (EC 1.14.11.-)
Rhea reactions: L-prolyl-[collagen] + 2-oxoglutarate + O2 = trans-3-hydroxy-L-prolyl-[collagen] + succinate + CO2 (RHEA:22872)
Cofactors recorded on its proteins: Fe cation (10), L-ascorbate (10)

Swiss-Prot proteins (10 in 4 organisms):
- Gallus gallus (Chicken): P3H1 (Q6JHU8), P3H2 (Q6JHU7)
- Homo sapiens (Human): P3H1 (Q32P28), P3H2 (Q8IVL5), P3H3 (Q8IVL6)
- Mus musculus (Mouse): P3h1 (Q3V1T4), P3h2 (Q8CG71), P3h3 (Q8CG70)
- Rattus norvegicus (Rat): P3h1 (Q9R1J8), P3h2 (Q4KLM6)
